VPS54 (SGD:S000002434)
Organism: Saccharomyces cerevisiae S288C
Type: Gene Ontology causal activity model

Annotated activities:
- VPS54 acts in ascospore wall assembly [PMID 17645731]
- VPS54 acts in Golgi to vacuole transport [PMID 10637310]
- VPS54 has no recorded molecular function [GO_REF:0000015]
- VPS54 acts in retrograde transport, endosome to Golgi [PMID 12686613]
- VPS54 acts in intracellular sphingolipid homeostasis [PMID 26357016]
Other statements:
- VPS54 (located in Golgi apparatus) [PMID 10637310]
- VPS54 (located in mitochondrion) [PMID 16823961]
- VPS54 (part of GARP complex) [PMID 10637310]